Relations of Homo sapiens TNIK in PhosphoSitePlus, through Pathway Commons

TNIK controls phosphorylation of HTT [PMID 19710014, 20064390, 21623356, 23297360, 24334607, 24505464 and 15 more]; SMAD1 [PMID 21690388]; TCF7L2 [PMID 20530691, 21406692, 22496350, 25159151, 27251275].